Pathway: hydrogen sulfide biosynthesis
Organism: Syntrophotalea carbinolica (strain DSM 2380 / NBRC 103641 / GraBd1) (Pelobacter carbinolicus)

Class: Sulfur metabolism

Sub-pathway: sulfite from sulfate
Step 1 of 3: Sulfate adenylyltransferase subunit 2, gene cysD (Pcar_1769), UniProt Q3A3P5, EC 2.7.7.4
  sulfate + ATP + H(+) = adenosine 5'-phosphosulfate + diphosphate [RHEA:18133]
  Evidence for the pathway: by sequence model
